Escherichia_coli_MG1655_HMOs (BioModels MODEL2405300001): Citrate cycle (TCA cycle)
Organism: Escherichia coli
7 reactions and 13 genes.
The model assigns no subsystems; reactions are grouped by the KEGG pathway of their KEGG reaction, so a group may be only a fragment of its pathway.

reaction | equation | compartment | EC | gene rule | PMID
FUM: Fumarase | Fumarate + H2O ⇌ L-Malate | cytosol | 4.2.1.2 | NP_416128.1 or NP_416129.1 or NP_418546.1 | -
MDH: Malate dehydrogenase | L-Malate + NAD+ ⇌ H+ + NADH + Oxaloacetate | cytosol | 1.1.1.299, 1.1.1.37 | NP_417241.1 or NP_417703.1 | -
CS: Citrate synthase | Acetyl-CoA + H2O + Oxaloacetate → Citrate + CoA + H+ | cytosol | 2.3.3.1, 2.3.3.16, 2.3.3.3 | NP_415248.1 | -
ACONTa: Aconitase (half-reaction A, Citrate hydro-lyase) | Citrate ⇌ Cis-Aconitate + H2O | cytosol | 4.2.1.3 | NP_414660.1 or NP_415292.2 or NP_415792.1 | -
ACONTb: Aconitase (half-reaction B, Isocitrate hydro-lyase) | Cis-Aconitate + H2O ⇌ Isocitrate | cytosol | 4.2.1.3 | NP_414660.1 or NP_415292.2 or NP_415792.1 | -
PPCK: Phosphoenolpyruvate carboxykinase | ATP + Oxaloacetate → ADP + CO2 + Phosphoenolpyruvate | cytosol | 4.1.1.49 | NP_417862.1 | -
SUCOAS: Succinyl-CoA synthetase (ADP-forming) | ATP + CoA + Succinate ⇌ ADP + Phosphate + Succinyl-CoA | cytosol | 6.2.1.5 | NP_414854.1 or (NP_415256.1 and NP_415257.1) | -

Genes: NP_414660.1, NP_415292.2, NP_415792.1, NP_415248.1, NP_416128.1, NP_416129.1, NP_418546.1, NP_417241.1, NP_417703.1, NP_417862.1, NP_414854.1, NP_415256.1, NP_415257.1